L-proline biosynthesis in Nautilia profundicola (strain ATCC BAA-1463 / DSM 18972 / AmH)

Class: Amino-acid biosynthesis

Sub-pathway: L-glutamate 5-semialdehyde from L-glutamate
Step 2 of 2: Gamma-glutamyl phosphate reductase, gene proA (NAMH_0807), UniProt B9L9A2, EC 1.2.1.41
  L-glutamate 5-semialdehyde + phosphate + NADP(+) = L-glutamyl 5-phosphate + NADPH + H(+) [RHEA:19541]
  Location: Cytoplasm
  Evidence for the pathway: by sequence model
